Reactions with no subsystem in Escherichia coli str. K-12 substr. W3110
Subsystem of iEC1372_W3110, a genome-scale metabolic model of Escherichia coli str. K-12 substr. W3110. It holds 67 reactions and 29 genes.

- Periplasmic disulfide isomerase/thiol-disulphide oxidase (oxidized) + 2 Reduced glutathione => Periplasmic disulfide isomerase/thiol-disulphide oxidase (reduced) + Oxidized glutathione in the periplasm. DsbG:glutathione thiotransferase, encoded by dsbG [Y7U_RS03145]. MetaNetX MNXR97795.
- Protein disulfide isomerase II (oxidized) + 2 Reduced glutathione => Protein disulfide isomerase II (reduced) + Oxidized glutathione in the periplasm. DsbC:glutathione thiotransferase, encoded by Y7U_RS15030. MetaNetX MNXR97793.
- Fused thiol:disulfide interchange protein (oxidized) + Reduced thioredoxin => Fused thiol:disulfide interchange protein (reduced) + Oxidized thioredoxin in the cytosol. DsbD reductase, encoded by (dipZ [Y7U_RS21520] and Y7U_RS13480) or (dipZ [Y7U_RS21520] and trxA [Y7U_RS18160]). MetaNetX MNXR97794.
- Glutaredoxin (oxidized) + 2 Reduced glutathione => Glutaredoxin (reduced) + Oxidized glutathione in the cytosol. Glutaredoxin reductase (EC 1.8.4.2), encoded by Y7U_RS05560 or Y7U_RS19065 or Y7U_RS08670 or Y7U_RS04410. MetaNetX MNXR100431.
- H2O + Phosphonate => Hydrogen + Phosphate in the periplasm. Phosphonate hydrogenase (periplasm), encoded by Y7U_RS01975. Rhea 29453, 29454; MetaNetX MNXR103149.
- 1,2-Dihydroxy-1,2-dihydrophenylacetyl-CoA => 2 Hydroxyphenylacetyl CoA + H2O in the cytosol. dihydrophenylacetyl CoA Hydratase, no gene assigned.
- 2 3 Dihydroxy 2 3 dihydrophenylacetyl CoA => 3 Hydroxyphenylacetyl CoA + H2O in the cytosol. dihydrophenylacetyl CoA Hydratase, no gene assigned.
- H+ + Hexadecanoate (n-C16:0) + 2,3,2'3'-Tetrakis(beta-hydroxymyristoyl)-D-glucosaminyl-1,6-beta-D-glucosamine 1,4'-bisphosphate => H2O + Lipid IVa with palmitoyl in the extracellular space. core oligosaccharide lipid IVa hexadecanoate transferase  n C16 0   extracellular membrane, no gene assigned.
- 4-Hydroxyphenylacetaldehyde + H2O + NAD+ => 4 Hydroxyphenylacetic acid + 2 H+ + NADH in the cytosol. aldehyde dehydrogenase  4 hydroxyphenylacetaldehyde  NAD, encoded by Y7U_RS07285.
- KDO 2 lipid A + 1,2-dihexadecanoyl-sn-glycerol 3-phosphate => 1,2-Diacyl-sn-glycerol (dihexadecanoyl, n-C16:0) + KDO 2 lipid A with 1 diphosphate in the periplasm. Endotoxin Synthesis  phosphotransferase  n C16 0, encoded by Y7U_RS11365.
- 0.6267 KDO 2 lipid A + 0.05 KDO 2 lipid A with laurate + 0.3133 KDO 2 lipid A with 1 diphosphate => KDO(2)-lipid (A) in the periplasm. Endotoxin Synthesis  lipid A Structures, no gene assigned.
- Periplasmic lipid A binding protein + KDO(2)-lipid (A) => KDO 2 lipid A in the periplasm. Lipid A periplasm transport via vector periplasm to extracellular, encoded by (Y7U_RS16580 and Y7U_RS22150 and Y7U_RS22155) or (Y7U_RS16580 and Y7U_RS22150 and Y7U_RS22155 and Y7U_RS16570).
- Periplasmic lipid A binding protein + 2,3,2'3'-Tetrakis(beta-hydroxymyristoyl)-D-glucosaminyl-1,6-beta-D-glucosamine 1,4'-bisphosphate => 2 3 2'3' Tetrakis beta hydroxymyristoyl D glucosaminyl 1 6 beta D glucosamine 1 4' bisphosphate in the periplasm. Lipid IVa periplasm transport via vector periplasm to extracellular, encoded by (Y7U_RS16580 and Y7U_RS22150 and Y7U_RS22155) or (Y7U_RS16580 and Y7U_RS22150 and Y7U_RS22155 and Y7U_RS16570).
- KDO 2 lipid A + 1,2-dihexadec-9-enoyl-sn-glycerol 3-phosphate => 1,2-Diacyl-sn-glycerol (dihexadec-9-enoyl, n-C16:1) + KDO 2 lipid A with 1 diphosphate in the periplasm. Endotoxin Synthesis  phosphotransferase  n C16 1, encoded by Y7U_RS11365.
- KDO 2 lipid A + 1,2-dioctadecanoyl-sn-glycerol 3-phosphate => 1,2-Diacyl-sn-glycerol (dioctadecanoyl, n-C18:0) + KDO 2 lipid A with 1 diphosphate in the periplasm. Endotoxin Synthesis  phosphotransferase  n C18 0, encoded by Y7U_RS11365.
- KDO 2 lipid A + 1,2-dioctadec-11-enoyl-sn-glycerol 3-phosphate => 1,2-Diacyl-sn-glycerol (dioctadec-11-enoyl, n-C18:1) + KDO 2 lipid A with 1 diphosphate in the periplasm. Endotoxin Synthesis  phosphotransferase  n C18 1, encoded by Y7U_RS11365.
- KDO 2 lipid A + 1,2-didodecanoyl-sn-glycerol 3-phosphate => 1,2-Diacyl-sn-glycerol (didodecanoyl, n-C12:0) + KDO 2 lipid A with 1 diphosphate in the periplasm. Endotoxin Synthesis  phosphotransferase  n C12 0, encoded by Y7U_RS11365.
- KDO 2 lipid A + 1,2-ditetradecanoyl-sn-glycerol 3-phosphate => 1,2-Diacyl-sn-glycerol (ditetradecanoyl, n-C14:0) + KDO 2 lipid A with 1 diphosphate in the periplasm. Endotoxin Synthesis  phosphotransferase  n C14 0, encoded by Y7U_RS11365.
- KDO 2 lipid A + 1,2-ditetradec-7-enoyl-sn-glycerol 3-phosphate => 1,2-Diacyl-sn-glycerol (ditetradec-7-enoyl, n-C14:1) + KDO 2 lipid A with 1 diphosphate in the periplasm. Endotoxin Synthesis  phosphotransferase  n C14 1, encoded by Y7U_RS11365.
- KDO(2)-lipid IV(A) with laurate + Myristoyl-ACP (n-C14:0ACP) => Acyl carrier protein + KDO 2 lipid A in the cytosol. Endotoxin Synthesis myristoyl transferase, encoded by Y7U_RS09745.
- ADP-L-glycero-D-manno-heptose + KDO 2 lipid A => ADP + H+ + Heptosyl kdo2 lipidA in the cytosol. heptosyltransferase I LPS core synthesis, encoded by Y7U_RS19010.
- ADP-L-glycero-D-manno-heptose + Heptosyl kdo2 lipidA => ADP + H+ + Heptosyl heptosyl kdo2 lipidA in the cytosol. heptosyltransferase II LPS core synthesis, encoded by Y7U_RS19015.
- ATP + Heptosyl heptosyl kdo2 lipidA => ADP + H+ + Phospho heptosyl heptosyl kdo2 lipidA in the cytosol. LPS heptose kinase I LPS core synthesis, encoded by Y7U_RS18965.
- ADP-L-glycero-D-manno-heptose + Phospho heptosyl heptosyl kdo2 lipidA => ADP + H+ + Heptosyl-phospho-heptosyl-heptosyl-kdo2-lipidA in the cytosol. heptosyltransferase III  LPS core synthesis, encoded by Y7U_RS18955.
- Dodecanoyl-ACP (n-C12:0ACP) + KDO(2)-lipid IV(A) with laurate => Acyl carrier protein + KDO 2 lipid A with laurate in the cytosol. Endotoxin Synthesis  lauroyl transferase, encoded by Y7U_RS09745.
- ADP-L-glycero-D-manno-heptose + KDO 2 lipid A with laurate => ADP + H+ + Heptosyl kdo2 lipidA with laurate in the cytosol. heptosyltransferase I LPS core synthesis, encoded by Y7U_RS19010.
- ADP-L-glycero-D-manno-heptose + Heptosyl kdo2 lipidA with laurate => ADP + H+ + Heptosyl heptosyl kdo2 lipidA with laurate in the cytosol. heptosyltransferase II LPS core synthesis, encoded by Y7U_RS19015.
- ATP + Heptosyl heptosyl kdo2 lipidA with laurate => ADP + H+ + Phospho heptosyl heptosyl kdo2 lipidA with laurate in the cytosol. LPS heptose kinase I LPS core synthesis, encoded by Y7U_RS18965.
- ADP-L-glycero-D-manno-heptose + Phospho heptosyl heptosyl kdo2 lipidA with laurate => ADP + H+ + Heptosyl phospho heptosyl heptosyl kdo2 lipidA with laurate in the cytosol. heptosyltransferase III  LPS core synthesis, encoded by Y7U_RS18955.
- Flavodoxin (oxidized) - obsolete + H+ + NADPH => Flavodoxin (reduced) - obsolete + NADP+ in the cytosol. Flavodoxin reductase (NADPH) (EC 1.19.1.1), encoded by (Y7U_RS03545 and Y7U_RS17420) or (Y7U_RS15040 and Y7U_RS17420). KEGG R11485; MetaNetX MNXR99598.
- 2,3,2'3'-Tetrakis(beta-hydroxymyristoyl)-D-glucosaminyl-1,6-beta-D-glucosamine 1,4'-bisphosphate + Phosphatidylethanolamine (dihexadec-9enoyl, n-C16:1) => 1,2-Diacyl-sn-glycerol (dihexadec-9-enoyl, n-C16:1) + 1' Phosphoethanolamin lipidIVa in the periplasm. phosphoethanolamine transferase  c C16 1, encoded by Y7U_RS19415.
- 0.375 1' Phosphoethanolamin lipidIVa + 0.625 2,3,2'3'-Tetrakis(beta-hydroxymyristoyl)-D-glucosaminyl-1,6-beta-D-glucosamine 1,4'-bisphosphate => 2 3 2'3' Tetrakis beta hydroxymyristoyl D glucosaminyl 1 6 beta D glucosamine 1 4' bisphosphate in the periplasm. Lipa core abundances, no gene assigned.
- Periplasmic lipid A binding protein + 2 3 2'3' Tetrakis beta hydroxymyristoyl D glucosaminyl 1 6 beta D glucosamine 1 4' bisphosphate => 2 3 2'3' Tetrakis beta hydroxymyristoyl D glucosaminyl 1 6 beta D glucosamine 1 4' bisphosphate in the periplasm. Lipid IVa core periplasm transport via vector periplasm to extracellular, encoded by (Y7U_RS16580 and Y7U_RS22150 and Y7U_RS22155) or (Y7U_RS16580 and Y7U_RS22150 and Y7U_RS22155 and Y7U_RS16570).
- 1' Phosphoethanolamin lipidIVa + Phosphatidylethanolamine (dihexadec-9enoyl, n-C16:1) => 1,2-Diacyl-sn-glycerol (dihexadec-9-enoyl, n-C16:1) + 1' 4' bisphosphoethanolamin lipidIVa in the periplasm. phosphoethanolamine transferase  c C16 1, encoded by Y7U_RS19415.
- 1' 4' bisphosphoethanolamin lipidIVa + Periplasmic lipid A binding protein => 1' 4' bisphosphoethanolamin lipidIVa in the periplasm. diphosphoethanolamine lipid IVa transport via vector periplasm to extracellular, encoded by (Y7U_RS16580 and Y7U_RS22150 and Y7U_RS22155) or (Y7U_RS16580 and Y7U_RS22150 and Y7U_RS22155 and Y7U_RS16570).
- 1' Phosphoethanolamin lipidIVa + Phosphatidylethanolamine (dioctadec-11-enoyl, n-C18:1) => 1,2-Diacyl-sn-glycerol (dioctadec-11-enoyl, n-C18:1) + 1' 4' bisphosphoethanolamin lipidIVa in the periplasm. phosphoethanolamine transferase  c C18 1, encoded by Y7U_RS19415.
- 2,3,2'3'-Tetrakis(beta-hydroxymyristoyl)-D-glucosaminyl-1,6-beta-D-glucosamine 1,4'-bisphosphate + Phosphatidylethanolamine (dioctadec-11-enoyl, n-C18:1) => 1,2-Diacyl-sn-glycerol (dioctadec-11-enoyl, n-C18:1) + 1' Phosphoethanolamin lipidIVa in the periplasm. phosphoethanolamine transferase  c C18 1, encoded by Y7U_RS19415.
- 2 4 dihydroxy hept 2 ene 1 7 dioic acid => Pyruvate + Succinic semialdehyde in the cytosol. HHED aldolase, encoded by Y7U_RS11760.
- R1 glucosyl glucosyl inner core oligosaccharide lipid A + UDPglucose => R1 glucosyl glucosyl glucosyl inner core oligosaccharide lipid A + H+ + UDP in the cytosol. glucosyltransferase II  LPS R1 core synthesis, no gene assigned.
- R1 glucosyl glucosyl inner core oligosaccharide lipid A with laurate + UDPglucose => R1 glucosyl glucosyl glucosyl inner core oligosaccharide lipid A with laurate + H+ + UDP in the cytosol. glucosyltransferase II  LPS R1 core synthesis, no gene assigned.
- GDP-D-mannose + Undecaprenyl diphospho N-acetyl-glucosamine => GDP + Mannosyl N acetylglucosamyl undecaprenyl diphosphate in the cytosol. mannosyltransferase I  LPS O6 antigen biosynthesis, no gene assigned.
- GDP-D-mannose + Mannosyl N acetylglucosamyl undecaprenyl diphosphate => GDP + Mannosyl mannosyl N acetylglucosamyl undecaprenyl diphosphate in the cytosol. mannosyltransferase II  LPS O6 antigen biosynthesis, no gene assigned.
- Mannosyl mannosyl N acetylglucosamyl undecaprenyl diphosphate + UDP-N-acetyl-D-galactosamine => N acetylgalactosamyl mannosyl mannosyl N acetylglucosamyl undecaprenyl diphosphate + UDP in the cytosol. galactosyltransferase I  LPS O6 antigen biosynthesis, no gene assigned.
- N acetylgalactosamyl mannosyl mannosyl N acetylglucosamyl undecaprenyl diphosphate + UDPglucose => O6 antigen undecaprenyl diphosphate + UDP in the cytosol. glucosyltransferase I  LPS O16 antigen biosynthesis, no gene assigned.
- H2O + 4 Hydroxyphenylacetyl CoA => 4 Hydroxyphenylacetic acid + CoA in the cytosol. Phenylacetyl CoA thioesterase, encoded by Y7U_RS07340.
- Core oligosaccharide lipid A + 1,2-didodecanoyl-sn-glycerol 3-phosphate => 1,2-Diacyl-sn-glycerol (didodecanoyl, n-C12:0) + Core oligosaccharide lipid A with 1' diphosphate in the periplasm. Endotoxin Synthesis  phosphotransferase  n C12 0, encoded by Y7U_RS11365.
- 0.05 Core oligosaccharide lipid A with laurate + 0.3133 Core oligosaccharide lipid A with 1' diphosphate + 0.6267 Core oligosaccharide lipid A => in the periplasm. Endotoxin Synthesis  lipid A Structures, no gene assigned.
- Core oligosaccharide lipid A + 1,2-ditetradecanoyl-sn-glycerol 3-phosphate => 1,2-Diacyl-sn-glycerol (ditetradecanoyl, n-C14:0) + Core oligosaccharide lipid A with 1' diphosphate in the periplasm. Endotoxin Synthesis  phosphotransferase  n C14 0, encoded by Y7U_RS11365.
- Periplasmic lipid A binding protein + Core oligosaccharide lipid A => Core oligosaccharide lipid A with abundances in the periplasm. core oligosaccharide lipid A transport via vector  periplasm to extracellular, encoded by (Y7U_RS16580 and Y7U_RS22150 and Y7U_RS22155) or (Y7U_RS16580 and Y7U_RS22150 and Y7U_RS22155 and Y7U_RS16570).
- Periplasmic lipid A binding protein + (enterobacterial common antigen)x4 core oligosaccharide lipid A => enterobacterial common antigen x4 core oligosaccharide lipid A in the periplasm. enterobacterial common antigen  x4  core oligosaccharide lipid A transport  periplasm to extracellular, encoded by (Y7U_RS16580 and Y7U_RS22150 and Y7U_RS22155) or (Y7U_RS16580 and Y7U_RS22150 and Y7U_RS22155 and Y7U_RS16570).
- Periplasmic lipid A binding protein + 4-Amino-4-deoxy-L-arabinose modified core oligosaccharide lipid A => 4 Amino 4 deoxy L arabinose modified core oligosaccharide lipid A in the periplasm. arabinose modified core oligosaccharide lipid A transport via vector  periplasm to extracellular, encoded by (Y7U_RS16580 and Y7U_RS22150 and Y7U_RS22155) or (Y7U_RS16580 and Y7U_RS22150 and Y7U_RS22155 and Y7U_RS16570).
- Periplasmic lipid A binding protein + Cold adapted KDO(2)-lipid (A) => Cold adapted KDO 2 lipid A in the periplasm. cold Lipid A periplasm transport via vector periplasm to extracellular, encoded by (Y7U_RS16580 and Y7U_RS22150 and Y7U_RS22155) or (Y7U_RS16580 and Y7U_RS22150 and Y7U_RS22155 and Y7U_RS16570).
- Core oligosaccharide lipid A + 1,2-dihexadec-9-enoyl-sn-glycerol 3-phosphate => 1,2-Diacyl-sn-glycerol (dihexadec-9-enoyl, n-C16:1) + Core oligosaccharide lipid A with 1' diphosphate in the periplasm. Endotoxin Synthesis  phosphotransferase  n C16 1, encoded by Y7U_RS11365.
- Core oligosaccharide lipid A + 1,2-dioctadecanoyl-sn-glycerol 3-phosphate => 1,2-Diacyl-sn-glycerol (dioctadecanoyl, n-C18:0) + Core oligosaccharide lipid A with 1' diphosphate in the periplasm. Endotoxin Synthesis  phosphotransferase  n C18 0, encoded by Y7U_RS11365.
- Core oligosaccharide lipid A + 1,2-dioctadec-11-enoyl-sn-glycerol 3-phosphate => 1,2-Diacyl-sn-glycerol (dioctadec-11-enoyl, n-C18:1) + Core oligosaccharide lipid A with 1' diphosphate in the periplasm. Endotoxin Synthesis  phosphotransferase  n C18 1, encoded by Y7U_RS11365.
- Core oligosaccharide lipid A + 1,2-dihexadecanoyl-sn-glycerol 3-phosphate => 1,2-Diacyl-sn-glycerol (dihexadecanoyl, n-C16:0) + Core oligosaccharide lipid A with 1' diphosphate in the periplasm. Endotoxin Synthesis  phosphotransferase  n C16 0, encoded by Y7U_RS11365.
- Core oligosaccharide lipid A + 1,2-ditetradec-7-enoyl-sn-glycerol 3-phosphate => 1,2-Diacyl-sn-glycerol (ditetradec-7-enoyl, n-C14:1) + Core oligosaccharide lipid A with 1' diphosphate in the periplasm. Endotoxin Synthesis  phosphotransferase  n C14 1, encoded by Y7U_RS11365.
- R1 inner core oligosaccharide lipid A E coli with laurate + UDPglucose => R1 glucosyl inner core oligosaccharide lipid A with laurate + H+ + UDP in the cytosol. glucosyltransferase I LPS core synthesis, encoded by Y7U_RS18960.
- R1 inner core oligosaccharide lipid A E coli + UDPglucose => R1 glucosyl inner core oligosaccharide lipid A + H+ + UDP in the cytosol. glucosyltransferase I LPS core synthesis, encoded by Y7U_RS18960.
- 2 O6 antigen undecaprenyl diphosphate => H+ + O6 antigen x2 undecaprenyl diphosphate + Undecaprenyl diphosphate in the periplasm. O6 antigen polymerase  periplasm, encoded by Y7U_RS10600.
- O6 antigen x2 undecaprenyl diphosphate + O6 antigen undecaprenyl diphosphate => H+ + O6 antigen x3 undecaprenyl diphosphate + Undecaprenyl diphosphate in the periplasm. O6 antigen polymerase  periplasm, encoded by Y7U_RS10600.
- O6 antigen x3 undecaprenyl diphosphate + O6 antigen undecaprenyl diphosphate => H+ + O6 antigen x4 undecaprenyl diphosphate + Undecaprenyl diphosphate in the periplasm. O6 antigen polymerase  periplasm, encoded by Y7U_RS10600.
- Core oligosaccharide lipid A + O6 antigen x4 undecaprenyl diphosphate => H+ + O6 antigen x4 core oligosaccharide lipid A + Undecaprenyl diphosphate in the periplasm. O6 anitgen  x4  ligase  periplasm, no gene assigned.
- Periplasmic lipid A binding protein + O6 antigen x4 core oligosaccharide lipid A => O6 antigen x4 core oligosaccharide lipid A in the periplasm. O6 antigen  x4  core oligosaccharide lipid A transport  periplasm to extracellular, encoded by (Y7U_RS16580 and Y7U_RS22150 and Y7U_RS22155) or (Y7U_RS16580 and Y7U_RS22150 and Y7U_RS22155 and Y7U_RS16570).
- KDO 2 lipid A + Undecaprenyl diphosphate => KDO 2 lipid A with 1 diphosphate + Undecaprenyl phosphate in the periplasm. Endotoxin Synthesis  phosphorylase, encoded by Y7U_RS11365.
- Core oligosaccharide lipid A + Undecaprenyl diphosphate => Core oligosaccharide lipid A with 1' diphosphate + Undecaprenyl phosphate in the periplasm. Endotoxin Synthesis  phosphorylase, encoded by Y7U_RS11365.
- Periplasmic lipid A binding protein + Phosphoethanolamine KDO(2)-lipid (A) => Phosphoethanolamine KDO 2 lipid A in the periplasm. phosphoethanolamine Lipid A periplasm transport via vector periplasm to extracellular, encoded by (Y7U_RS16580 and Y7U_RS22150 and Y7U_RS22155) or (Y7U_RS16580 and Y7U_RS22150 and Y7U_RS22155 and Y7U_RS16570).

Genes: dsbG, Y7U_RS15030, dipZ, Y7U_RS13480, trxA, Y7U_RS05560, Y7U_RS19065, Y7U_RS08670, Y7U_RS04410, Y7U_RS01975, Y7U_RS07285, Y7U_RS11365, Y7U_RS16580, Y7U_RS22150, Y7U_RS22155, Y7U_RS16570, Y7U_RS09745, Y7U_RS03545, Y7U_RS17420, Y7U_RS15040, Y7U_RS19415, Y7U_RS11760, Y7U_RS07340, Y7U_RS18960, Y7U_RS18965, Y7U_RS19010, Y7U_RS19015, Y7U_RS18955, Y7U_RS10600